Organism: Bacillus pumilus (strain SAFR-032)

Member: Phosphate acyltransferase, gene plsX (BPUM_1488), UniProt A8FD54, EC 2.3.1.274
  a fatty acyl-[ACP] + phosphate = an acyl phosphate + holo-[ACP] [RHEA:42292]
  Location: Cytoplasm
  Evidence for the pathway: by sequence model

Pathway: phospholipid metabolism (lipid metabolism) in Bacillus pumilus (strain SAFR-032).
